Ortholog: desmocollin 2
KEGG ortholog K07601
Symbol: DSC2

[Pathways]
Cadherin signaling (map04519)
Cytoskeleton in muscle cells (map04820)
Arrhythmogenic right ventricular cardiomyopathy (map05412)

[Diseases]
Arrhythmogenic right ventricular cardiomyopathy (H00293)

[Functional classification]
KEGG Orthology (KO) > Brite Hierarchies > Protein families: signaling and cellular processes > Exosome
KEGG Orthology (KO) > Brite Hierarchies > Protein families: signaling and cellular processes > Cell adhesion molecules
Exosome > Exosomal proteins > Exosomal proteins of other body fluids (saliva and urine)
Cell adhesion molecules > Cadherins > Major cadherins

[Genes in model organisms]
Homo sapiens (human): DSC2
Mus musculus (house mouse): Dsc2
Rattus norvegicus (rat): Dsc2
Danio rerio (zebrafish): dsc2l
